Azodyrecin A, Azodyrecin B, Azodyrecin C biosynthetic gene cluster from Streptomyces mirabilis strain P8-A (MIBiG BGC0002805)

Organism: Streptomyces mirabilis strain P8-A (NCBI taxon 68239)
Biosynthetic class: other
Locus: JARAKF010000001.1, positions 1937858-1978761. Evidence linking the locus to the compound: Heterologous expression
Annotation: completeness complete, quality questionable.

Compounds
- Azodyrecin A: C18H34N2O3; SMILES C[C@@H](C(=O)OC)N=[N+](/C=C\CCCCCCCCCC(C)C)[O-]; database ids pubchem:156580990
- Azodyrecin B: C19H36N2O3; SMILES C[C@H](/N=[N+]([O-])/C=C\CCCCCCCCCC(C)CC)C(OC)=O
- Azodyrecin C: C20H38N2O3; SMILES C[C@H](/N=[N+]([O-])/C=C\CCCCCCCCCCCC(C)C)C(OC)=O

Genes, in cluster order
- PU648_09195 (MDU8992531.1; 302 aa, - strand): hypothetical protein
- PU648_09205 (MDU8992532.1; 175 aa, + strand): DUF309 domain-containing protein
- cobF (PU648_09210, MDU8992533.1; 256 aa, + strand): precorrin-6A synthase (deacetylating). predicted role: biosynthetic, additional; domains TP_methylase; EC 2.1.1.152
- PU648_09215 (MDU8992534.1; 248 aa, - strand): cobalt-precorrin-6A reductase. EC 1.3.1.106
- PU648_09220 (MDU8992535.1; 257 aa, - strand): sulfite exporter TauE/SafE family protein
- PU648_09225 (MDU8992536.1; 273 aa, + strand): SAM-dependent methyltransferase. predicted role: other
- PU648_09230 (MDU8992537.1; 243 aa, + strand): hypothetical protein
- PU648_09235 (MDU8992538.1; 377 aa, + strand): acyl-CoA/acyl-ACP dehydrogenase. predicted role: biosynthetic, additional
- PU648_09240 (MDU8992539.1; 384 aa, + strand): SDR family oxidoreductase. predicted role: biosynthetic, additional; domain order NAD_binding_4
- PU648_09245 (MDU8992540.1; 453 aa, + strand): aminotransferase class III-fold pyridoxal phosphate-dependent enzyme. predicted role: biosynthetic, additional; domain order Aminotran_3
- PU648_09250 (MDU8992541.1; 160 aa, + strand): SRPBCC family protein. domain order Polyketide_cyc
- PU648_09255 (MDU8992542.1; 190 aa, + strand): flavin reductase family protein. predicted role: biosynthetic, additional
- PU648_09260 (MDU8992543.1; 289 aa, + strand): alpha/beta fold hydrolase. predicted role: biosynthetic, additional; domains PF00561, Abhydrolase_6
- PU648_09265 (MDU8992544.1; 200 aa, - strand): hypothetical protein
- PU648_09270 (MDU8992545.1; 350 aa, - strand): acyl-CoA desaturase
- PU648_09275 (MDU8992546.1; 319 aa, - strand): VlmB-like protein. predicted role: biosynthetic; domains vlmB
- PU648_09280 (MDU8992547.1; 324 aa, - strand): DUF2156 domain-containing protein. domain order LPG_synthase_C
- PU648_09285 (MDU8992548.1; 155 aa, - strand): hypothetical protein
- PU648_09290 (MDU8992549.1; 304 aa, - strand): SAM-dependent methyltransferase. EC 2.1.1.-
- PU648_09295 (MDU8992550.1; 523 aa, - strand): AarF/UbiB family protein
- PU648_09300 (MDU8992551.1; 204 aa, - strand): hypothetical protein
- PU648_09305 (MDU8992552.1; 166 aa, - strand): sigma-70 family RNA polymerase sigma factor. predicted role: regulatory
- PU648_09310 (MDU8992553.1; 88 aa, + strand): metal-sensitive transcriptional regulator
- PU648_09315 (MDU8992554.1; 798 aa, - strand): M4 family metallopeptidase
- PU648_09320 (MDU8992555.1; 175 aa, + strand): NUDIX hydrolase family protein
- PU648_09325 (MDU8992556.1; 515 aa, + strand): serine/threonine-protein kinase. predicted role: regulatory; domains Pkinase
- PU648_09330 (MDU8992557.1; 833 aa, - strand): tryptophanase. predicted role: biosynthetic; domain order Beta_elim_lyase; EC 4.1.99.1
- PU648_09335 (MDU8992558.1; 448 aa, - strand): cytochrome P450. predicted role: biosynthetic, additional
- PU648_09340 (MDU8992559.1; 197 aa, - strand): ATP/GTP-binding protein
- PU648_09345 (MDU8992560.1; 125 aa, - strand): DUF742 domain-containing protein
- PU648_09350 (MDU8992561.1; 133 aa, - strand): roadblock/LC7 domain-containing protein
- PU648_09355 (MDU8992562.1; 394 aa, - strand): ATP-binding protein
- PU648_09360 (MDU8992563.1; 604 aa, - strand): ABC transporter ATP-binding protein. predicted role: transport
- PU648_09365 (MDU8992564.1; 485 aa, + strand): MFS transporter. predicted role: transport

References: doi:10.1101/2023.10.13.562208